Leukotriene D5 (Homo sapiens): relations recorded in Recon X
These relations were computed from reaction records, so a cited paper may support only one of the underlying steps.

Leukotriene D5 is produced from Leukotriene C5 [PMID 6096400, 6330066].
Leukotriene D5 is used to produce Leukotriene C5 [PMID 6096400, 6330066].
Leukotriene D5 reacts with L-glutamate(1-) [PMID 6096400, 6330066].